EC 1.6.2.2: cytochrome-b5 reductase (BRENDA) (part 4 of 6)
Crystal structure in Rattus norvegicus: sitting drop method, reservoir: 8% poly ethylene glycol 6000, 5% 2-methyl-2,4-pentanediol in 100 mM 4-(2-hydroxyethyl)piperazine-1-ethanesulfonic acid, pH 7.5, X-ray structure, resolution: enzyme 2.0 A, enzyme-NAD+ complex, 2.3 A [Bewley 2001]; sitting drop method, complete data set collected for the D239T mutant enzyme [Marohnic 2003]; sitting drop method [Bewley 2003]
Cloning in Rattus norvegicus: expression in Escherichia coli [Barber 1996, Percy 2008a]; expression of wild-type, K110R, K110H, K110A, K110E and K110Q mutant enzymes in Escherichia coli [Bewley 2001]; expression of a soluble fusion protein comprising a b-type cytochrome containing domain and a FAD-containing domain [Davis 2002]; expressed in Escherichia coli BL21(DE3)-RIL [Davis 2004]; mutant enzymes expressed in Escherichia coli BL21(DE3)-RIL as His-tag fusion proteins [Marohnic 2003]; wild type and mutant enzyme expressed in Escherichia coli BL21-CodonPlus (DE3)-RIL [Bewley 2003]
Purification in Rattus norvegicus: lysosome-solubilization [Takesue 1970]; polyethylene glycol precipitation, DEAE-cellulose, hydroxylapatite, ADP-agarose [Yang 1994]; Triton X-100, anion exchange chromatography, gel filtration [Kim 1995]; recombinant enzyme, affinity chromatography on 5'-ADP-agarose [Barber 1996]; wild-type, K110R, K110H, K110A, K110E and K110Q mutant enzymes [Bewley 2001]; recombinant enzymes [Davis 2004, Marohnic 2003]; recombinant enzymes purified from Escherichia coli [Bewley 2003]; recombinant enzyme [Percy 2008a]; chimeric protein NADH-cytochrome b5 reductase-cytochrome b5 [Yantsevich 2008]
Application in Rattus norvegicus: analysis (detailed analysis of biphasic rate of reduction of cytochrome b5 in membranes with evaluation of data in terms of two-dimensional random walk model. The initial rapid phase is completed within 10 msec and over 90% of cytochrome b5 are reduced in 40 msec) [Tonegawa 2005]
Names used in Rattus norvegicus: cb5r [Percy 2008a, Marques-da-Silva 2010]; CYB5R3 [Percy 2008a, Rahaman 2017, Nikiforova 2014]; cytochrome b5 reductase [Percy 2008a, Samhan-Arias 2009, Marques-da-Silva 2010, Siddique 2009]; B5R [Asada 2008]; NADH cytochrome B5 reductase [Asada 2008]; NADH-cytochrome b5 reductase [Yantsevich 2008, Kollipara 2016]; CBR [Stiborova 2016]; NADH:cytochrome b5 reductase [Stiborova 2016]; cytochrome b5 reductase 3 [Rahaman 2017]; cyt b5r [Kollipara 2016]

Protein in Sus scrofa: studied in [Tamura 1990, Miki 1987, Iyanagi 1984, Strittmatter 1963, Oshino 1971, Nishida 1995, Nishida 1996, Kimura 1999, Kimura 2001, Nishimura 2009, Samhan-Arias 2014]; CYB5R3 (P83686) [Kimura 2003, Yamada 2013, Takaba 2017]
Reaction and mechanism in Sus scrofa: NADH + 2 ferricytochrome b5 = NAD+ + H+ + 2 ferrocytochrome b5 (electron-transport chain from NADH to a terminal oxidase desaturase, proposed electron transfer mechanism) [Iyanagi 1984]; NADH + 2 ferricytochrome b5 = NAD+ + H+ + 2 ferrocytochrome b5 (hypothetical mechanism) [Strittmatter 1963]
Natural substrates and products in Sus scrofa: 2 ferricytochrome b5 + NADH -> 2 ferrocytochrome b5 + NAD+ + H+ (involved in the synthesis of fatty acids and cholesterol, and in the oxidation of xenobiotics) [Kimura 2003]; 2 ferricytochrome b5 + NADH -> 2 ferrocytochrome b5 + NAD+ + H+ [Nishimura 2009, Yamada 2013]; NADH + ferricytochrome b5 -> NAD+ + H+ + ferrocytochrome b5 [Samhan-Arias 2014, Takaba 2017]
Substrates and products in Sus scrofa: NADH + ferricytochrome b5 <=> NAD+ + H+ + ferrocytochrome b5 [Tamura 1990, Iyanagi 1984, Kimura 1999, Kimura 2001, Nishimura 2009]; NADH + ferricytochrome b5 <=> NAD+ + H+ + 2 ferrocytochrome b5 [Tamura 1990]; 2 ferricyanide + NADH -> 2 ferrocyanide + NAD+ + H+ [Kimura 2003, Nishimura 2009]; 2 ferricytochrome b5 + NADH -> 2 ferrocytochrome b5 + NAD+ + H+ [Kimura 2003]; NADH + ferricyanide -> NAD+ + H+ + ferrocyanide [Samhan-Arias 2014]; NADH + oxidized cytochrome c -> NAD+ + H+ + reduced cytochrome c [Samhan-Arias 2014]; NADH + oxidized nitroblue tetrazolium -> NAD+ + H+ + reduced nitroblue tetrazolium [Samhan-Arias 2014]
Cofactors in Sus scrofa: NADH [Tamura 1990, Miki 1987, Iyanagi 1984, Strittmatter 1963, Oshino 1971, Kimura 2003, Nishimura 2009, Yamada 2013]; FAD [Kimura 2003, Nishimura 2009, Takaba 2017]; FAD (redox state of FAD during the b5R catalytic cycle and crystal structures comparion of the fully reduced form and the oxidized form, overview) [Yamada 2013]
Metals and ions in Sus scrofa: Ca2+ (2 mM, 23fold activation) [Tamura 1990]; Mg2+ (half maximal activation at 1 mM) [Tamura 1990]; rate of reduction depends on ionic strength [Iyanagi 1984]
Activators (+) in Sus scrofa: Detergents (e.g. Triton X-100, activation) [Tamura 1990]
Inhibitors (-) in Sus scrofa: apocynin (90.1% inhibition at 0.2 mM) [Samhan-Arias 2014]; nitric oxide [Samhan-Arias 2014]; peroxynitrite [Samhan-Arias 2014]
Ki in Sus scrofa: 0.07 mM for apocynin (at pH 7.4 and 37°C) [Samhan-Arias 2014]
KM in Sus scrofa: 0.0053 mM for ferricytochrome b5 (in the presence of 2 mM Ca2+) [Tamura 1990]; 0.0112 mM for NADH (in the presence of 2 mM Ca2+) [Tamura 1990]; 0.0136 mM for ferricyanide (in the presence of 2 mM Ca2+) [Tamura 1990]; 0.0195 mM for NADH [Tamura 1990]; 0.0231 mM for ferricyanide [Tamura 1990]; 0.0349 mM for ferricytochrome b5 [Tamura 1990]; 0.0004-0.0005 mM for NADH (lysosome- and detergent-solubilized enzyme) [Iyanagi 1984]; 0.03-0.04 mM for cytochrome b5 (lysosome- and detergent-solubilized enzyme) [Iyanagi 1984]; 0.0003 mM for NADH (H49E mutant enzyme) [Kimura 1999]; 0.0006 mM for ferricyanide (H49K mutant enzyme) [Kimura 1999]; 0.00064 mM for NADH (G273 mutant enzyme) [Kimura 1999]; 0.00084 mM for NADH (DELTAF272 mutant enzyme) [Kimura 1999]; 0.0015 mM for NADH (recombinant wild-type enzyme) [Kimura 1999]; 0.0016 mM for NADH (native enzyme) [Kimura 1999]; 0.0019 mM for NADH (H49A mutant enzyme) [Kimura 1999]; 0.0022 mM for ferricyanide (H49E mutant enzyme) [Kimura 1999]; 0.0025 mM for ferricyanide (native enzyme) [Kimura 1999]; 0.0025 mM for cytochrome b5 (G273 mutant enzyme) [Kimura 1999]; 0.0026 mM for ferricyanide (H49Y mutant enzyme) [Kimura 1999]; 0.0027 mM for NADH (H49Y mutant enzyme) [Kimura 1999]; 0.0028 mM for ferricyanide (recombinant wild-type enzyme) [Kimura 1999]; 0.0028 mM for ferricyanide (H49A mutant enzyme) [Kimura 1999]; 0.0031 mM for cytochrome b5 (H49K mutant enzyme) [Kimura 1999]; 0.0052 mM for ferricyanide (DELTAF272 mutant enzyme) [Kimura 1999]; 0.0052 mM for ferricyanide (G273 mutant enzyme) [Kimura 1999]; 0.0088 mM for cytochrome b5 (native enzyme) [Kimura 1999]; 0.0089 mM for cytochrome b5 (H49A mutant enzyme) [Kimura 1999]; 0.0091 mM for cytochrome b5 (recombinant wild-type enzyme) [Kimura 1999]; 0.01 mM for NADH (H49K mutant enzyme) [Kimura 1999]; 0.011 mM for cytochrome b5 (H49Y mutant enzyme) [Kimura 1999]; 0.017 mM for cytochrome b5 (DELTAF272 mutant enzyme) [Kimura 1999]; 0.03 mM for cytochrome b5 (H49E mutant enzyme) [Kimura 1999]; 0.00148 mM for ferricytochrome b5 (S99A mutant enzyme) [Kimura 2001]; 0.0019 mM for NADH (S99T mutant enzyme) [Kimura 2001]; 0.0021 mM for NADH (R63K mutant enzyme) [Kimura 2001]; 0.0029 mM for NADH (K97R mutant enzyme) [Kimura 2001]; 0.003 mM for NADH (Y65F mutant enzyme) [Kimura 2001]; 0.0031 mM for NADH (recombinant wild-type enzyme) [Kimura 2001]; 0.0042 mM for NADH (Y65A mutant enzyme) [Kimura 2001]; 0.0044 mM for NADH (K97A mutant enzyme) [Kimura 2001]; 0.005 mM for ferricytochrome b5 (Y65A mutant enzyme) [Kimura 2001]
KM in Sus scrofa: 0.0062 mM for ferricytochrome b5 (Y65F mutant enzyme) [Kimura 2001]; 0.0069 mM for ferricytochrome b5 (K97R mutant enzyme) [Kimura 2001]; 0.0073 mM for ferricytochrome b5 (R63K mutant enzyme) [Kimura 2001]; 0.0094 mM for NADH (S99V mutant enzyme) [Kimura 2001]; 0.0099 mM for ferricytochrome b5 (S99V mutant enzyme) [Kimura 2001]; 0.0104 mM for ferricytochrome b5 (recombinant wild-type enzyme) [Kimura 2001]; 0.0118 mM for ferricytochrome b5 (S99T mutant enzyme) [Kimura 2001]; 0.0161 mM for ferricytochrome b5 (K97A mutant enzyme) [Kimura 2001]; 0.0185 mM for ferricytochrome b5 (R63Q mutant enzyme) [Kimura 2001]; 0.021 mM for NADH (R63Q mutant enzyme) [Kimura 2001]; 0.026 mM for NADH (S99A mutant enzyme) [Kimura 2001]; 0.0421 mM for ferricytochrome b5 (R63A mutant enzyme) [Kimura 2001]; 0.104 mM for NADH (R63A mutant enzyme) [Kimura 2001]; 0.0016 mM for ferricyanide (pH 7.0, 25°C,T66V mutant enzyme) [Kimura 2003]; 0.0022 mM for ferricyanide (pH 7.0, 25°C,T66A mutant enzyme) [Kimura 2003]; 0.0025 mM for ferricyanide (pH 7.0, 25°C, wild type enzyme) [Kimura 2003]; 0.0028 mM for NADH (pH 7.0, 25°C,T66S mutant enzyme) [Kimura 2003]; 0.0028 mM for NADH (pH 7.0, 25°C,T66V mutant enzyme) [Kimura 2003]; 0.0029 mM for NADH (pH 7.0, 25°C,T66A mutant enzyme) [Kimura 2003]; 0.0031 mM for NADH (pH 7.0, 25°C, wild type enzyme) [Kimura 2003]; 0.0031 mM for ferricyanide (pH 7.0, 25°C,T66S mutant enzyme) [Kimura 2003]; 0.013 mM for ferricytochrome b5 (pH 7.0, 25°C,T66S mutant enzyme) [Kimura 2003]; 0.02 mM for ferricytochrome b5 (pH 7.0, 25°C, wild type enzyme) [Kimura 2003]; 0.111 mM for ferricytochrome b5 (pH 7.0, 25°C,T66V mutant enzyme) [Kimura 2003]; 0.125 mM for ferricytochrome b5 (pH 7.0, 25°C,T66A mutant enzyme) [Kimura 2003]; 0.00104 mM for ferricyanide (mutant P247L) [Nishimura 2009]; 0.00104 mM for ferricyanide (mutant enzyme P247L, in 100 mM potassium phosphate buffer (pH 7.0) at 25°C) [Nishimura 2009]; 0.00693 mM for ferricytochrome b5 (mutant P247L) [Nishimura 2009]; 0.00723 mM for ferricyanide [Nishimura 2009]; 0.00723 mM for ferricyanide (wild type enzyme, in 100 mM potassium phosphate buffer (pH 7.0) at 25°C) [Nishimura 2009]; 0.01096 mM for ferricyanide (mutant P247A) [Nishimura 2009]; 0.01096 mM for ferricyanide (mutant enzyme P247A, in 100 mM potassium phosphate buffer (pH 7.0) at 25°C) [Nishimura 2009]; 0.01097 mM for NADH (ferricyanide as electron acceptor) [Nishimura 2009]; 0.01097 mM for NADH (wild type enzyme, using ferricyanide as cosubstrate, in 100 mM potassium phosphate buffer (pH 7.0) at 25°C) [Nishimura 2009]
KM in Sus scrofa: 0.0135 mM for NADH (mutant P248L, ferricyanide as electron acceptor) [Nishimura 2009]; 0.0135 mM for NADH (mutant enzyme P248L, using ferricyanide as cosubstrate, in 100 mM potassium phosphate buffer (pH 7.0) at 25°C) [Nishimura 2009]; 0.01353 mM for ferricytochrome b5 (wild type enzyme, in 100 mM potassium phosphate buffer (pH 7.0) at 25°C) [Nishimura 2009]; 0.0155 mM for NADH (mutant P249L, ferricyanide as electron acceptor) [Nishimura 2009]; 0.0155 mM for NADH (mutant enzyme P249L, using ferricyanide as cosubstrate, in 100 mM potassium phosphate buffer (pH 7.0) at 25°C) [Nishimura 2009]; 0.01563 mM for ferricyanide (mutant P248A) [Nishimura 2009]; 0.01563 mM for ferricyanide (mutant enzyme P248A, in 100 mM potassium phosphate buffer (pH 7.0) at 25°C) [Nishimura 2009]; 0.01568 mM for ferricyanide (mutant P248L) [Nishimura 2009]; 0.01568 mM for ferricyanide (mutant enzyme P248L, in 100 mM potassium phosphate buffer (pH 7.0) at 25°C) [Nishimura 2009]; 0.01713 mM for NADH (mutant P247A, ferricyanide as electron acceptor) [Nishimura 2009]; 0.01713 mM for NADH (mutant enzyme P247A, using ferricyanide as cosubstrate, in 100 mM potassium phosphate buffer (pH 7.0) at 25°C) [Nishimura 2009]; 0.01735 mM for ferricytochrome b5 [Nishimura 2009]; 0.0207 mM for ferricytochrome b5 (mutant enzyme P247A, in 100 mM potassium phosphate buffer (pH 7.0) at 25°C) [Nishimura 2009]; 0.02407 mM for ferricytochrome b5 (mutant P247A) [Nishimura 2009]; 0.02407 mM for NADH (mutant P248A, ferricyanide as electron acceptor) [Nishimura 2009]; 0.02407 mM for NADH (mutant enzyme P248A, using ferricyanide as cosubstrate, in 100 mM potassium phosphate buffer (pH 7.0) at 25°C) [Nishimura 2009]; 0.02467 mM for NADH (mutant P247L, ferricyanide as electron acceptor) [Nishimura 2009]; 0.02467 mM for NADH (mutant enzyme P247L, using ferricyanide as cosubstrate, in 100 mM potassium phosphate buffer (pH 7.0) at 25°C) [Nishimura 2009]; 0.02646 mM for ferricyanide (mutant P249A) [Nishimura 2009]; 0.02646 mM for ferricyanide (mutant enzyme P249A, in 100 mM potassium phosphate buffer (pH 7.0) at 25°C) [Nishimura 2009]; 0.02928 mM for NADH (mutant P249A, ferricyanide as electron acceptor) [Nishimura 2009]; 0.02928 mM for NADH (mutant enzyme P249A, using ferricyanide as cosubstrate, in 100 mM potassium phosphate buffer (pH 7.0) at 25°C) [Nishimura 2009]; 0.03309 mM for ferricyanide (mutant P249L) [Nishimura 2009]; 0.03309 mM for ferricyanide (mutant enzyme P249L, in 100 mM potassium phosphate buffer (pH 7.0) at 25°C) [Nishimura 2009]
KM in Sus scrofa: 0.03434 mM for ferricytochrome b5 (mutant enzyme P248A, in 100 mM potassium phosphate buffer (pH 7.0) at 25°C) [Nishimura 2009]; 0.04148 mM for ferricytochrome b5 (mutant P248A) [Nishimura 2009]; 0.04481 mM for ferricytochrome b5 (mutant enzyme P249A, in 100 mM potassium phosphate buffer (pH 7.0) at 25°C) [Nishimura 2009]; 0.05238 mM for ferricytochrome b5 (mutant P249A) [Nishimura 2009]; 0.055 mM for ferricytochrome b5 (mutant P249L) [Nishimura 2009]; 0.08199 mM for ferricytochrome b5 (mutant P248L) [Nishimura 2009]; 0.0028 mM for NADH (at pH 7.4 and 37°C) [Samhan-Arias 2014]
kcat in Sus scrofa: 53 s-1 for NADH (G273 mutant enzyme) [Kimura 1999]; 57 s-1 for ferricytochrome b5 (G273 mutant enzyme) [Kimura 1999]; 76 s-1 for ferricyanide (G273 mutant enzyme) [Kimura 1999]; 77 s-1 for NADH (H49E mutant enzyme) [Kimura 1999]; 110 s-1 for ferricyanide (H49E mutant enzyme) [Kimura 1999]; 160 s-1 for ferricytochrome b5 (H49E mutant enzyme) [Kimura 1999]; 310 s-1 for NADH (DELTAF272 mutant enzyme) [Kimura 1999]; 380 s-1 for ferricytochrome b5 (H49A mutant enzyme) [Kimura 1999]; 390 s-1 for NADH (native enzyme) [Kimura 1999]; 400 s-1 for ferricyanide (DELTAF272 mutant enzyme) [Kimura 1999]; 420 s-1 for ferricytochrome b5 (H49K mutant enzyme) [Kimura 1999]; 440 s-1 for NADH (H49A mutant enzyme) [Kimura 1999]; 450 s-1 for ferricytochrome b5 (DELTAF272 mutant enzyme) [Kimura 1999]; 470 s-1 for ferricyanide (H49A mutant enzyme) [Kimura 1999]; 490 s-1 for ferricyanide (H49K mutant enzyme) [Kimura 1999]; 510 s-1 for ferricytochrome b5 (native enzyme) [Kimura 1999]; 560 s-1 for ferricytochrome b5 (recombinant wild-type enzyme) [Kimura 1999]; 570 s-1 for NADH (recombinant wild-type enzyme) [Kimura 1999]; 580 s-1 for ferricytochrome b5 (H49Y mutant enzyme) [Kimura 1999]; 630 s-1 for ferricyanide (native enzyme) [Kimura 1999]; 710 s-1 for NADH (H49K mutant enzyme) [Kimura 1999]; 727 s-1 for ferricyanide (H49Y mutant enzyme) [Kimura 1999]; 750 s-1 for NADH (H49Y mutant enzyme) [Kimura 1999]; 810 s-1 for ferricyanide (recombinant wild-type enzyme) [Kimura 1999]; 105 s-1 for ferricytochrome b5 (R63Q mutant enzyme) [Kimura 2001]; 107 s-1 for ferricytochrome b5 (Y65A mutant enzyme) [Kimura 2001]; 121 s-1 for ferricytochrome b5 (R63A mutant enzyme) [Kimura 2001]; 165 s-1 for ferricytochrome b5 (S99V mutant enzyme) [Kimura 2001]; 180 s-1 for NADH (Y65A mutant enzyme) [Kimura 2001]; 191 s-1 for ferricytochrome b5 (K97A mutant enzyme) [Kimura 2001]; 295 s-1 for ferricytochrome b5 (S99A mutant enzyme) [Kimura 2001]; 305 s-1 for ferricytochrome b5 (Y65F mutant enzyme) [Kimura 2001]; 347 s-1 for ferricytochrome b5 (R63K mutant enzyme) [Kimura 2001]; 375 s-1 for NADH (S99V mutant enzyme) [Kimura 2001]; 403 s-1 for NADH (R63A mutant enzyme) [Kimura 2001]; 412 s-1 for NADH (R63Q mutant enzyme) [Kimura 2001]; 415 s-1 for ferricytochrome b5 (K97R mutant enzyme) [Kimura 2001]; 435 s-1 for NADH (S99A mutant enzyme) [Kimura 2001]; 501 s-1 for NADH (Y65F mutant enzyme) [Kimura 2001]; 515 s-1 for NADH (R63K mutant enzyme) [Kimura 2001]; 520 s-1 for ferricytochrome b5 (S99T mutant enzyme) [Kimura 2001]
kcat in Sus scrofa: 661 s-1 for ferricytochrome b5 (recombinant wild-type enzyme) [Kimura 2001]; 851 s-1 for NADH (S99T mutant enzyme) [Kimura 2001]; 909 s-1 for NADH (K97R mutant enzyme) [Kimura 2001]; 1060 s-1 for NADH (K97A mutant enzyme) [Kimura 2001]; 1100 s-1 for NADH (recombinant wild-type enzyme) [Kimura 2001]; 38 s-1 for ferricytochrome b5 (pH 7.0, 25°C,T66V mutant enzyme) [Kimura 2003]; 77 s-1 for ferricyanide (pH 7.0, 25°C,T66V mutant enzyme) [Kimura 2003]; 100 s-1 for NADH (pH 7.0, 25°C,T66V mutant enzyme) [Kimura 2003]; 314 s-1 for ferricytochrome b5 (pH 7.0, 25°C,T66A mutant enzyme) [Kimura 2003]; 684 s-1 for ferricyanide (pH 7.0, 25°C,T66A mutant enzyme) [Kimura 2003]; 705 s-1 for ferricytochrome b5 (pH 7.0, 25°C,T66S mutant enzyme) [Kimura 2003]; 822 s-1 for ferricyanide (pH 7.0, 25°C, wild type enzyme) [Kimura 2003]; 911 s-1 for ferricytochrome b5 (pH 7.0, 25°C, wild type enzyme) [Kimura 2003]; 976 s-1 for ferricyanide (pH 7.0, 25°C,T66S mutant enzyme) [Kimura 2003]; 984 s-1 for NADH (pH 7.0, 25°C,T66A mutant enzyme) [Kimura 2003]; 1100 s-1 for NADH (pH 7.0, 25°C, wild type enzyme) [Kimura 2003]; 1150 s-1 for NADH (pH 7.0, 25°C,T66S mutant enzyme) [Kimura 2003]; 21.7 s-1 for NADH (mutant P247L, ferricyanide as electron acceptor) [Nishimura 2009]; 21.7 s-1 for NADH (mutant enzyme P247L, using ferricyanide as cosubstrate, in 100 mM potassium phosphate buffer (pH 7.0) at 25°C) [Nishimura 2009]; 27.2 s-1 for ferricytochrome b5 (mutant P247L) [Nishimura 2009]; 30.8 s-1 for ferricyanide (mutant P247L) [Nishimura 2009]; 30.8 s-1 for ferricyanide (mutant enzyme P247L, in 100 mM potassium phosphate buffer (pH 7.0) at 25°C) [Nishimura 2009]; 147 s-1 for ferricytochrome b5 (wild type enzyme, in 100 mM potassium phosphate buffer (pH 7.0) at 25°C) [Nishimura 2009]; 167 s-1 for ferricytochrome b5 [Nishimura 2009]; 167 s-1 for ferricytochrome b5 (mutant enzyme P247A, in 100 mM potassium phosphate buffer (pH 7.0) at 25°C) [Nishimura 2009]; 200 s-1 for ferricytochrome b5 (mutant P247A) [Nishimura 2009]; 270 s-1 for ferricytochrome b5 (mutant P249L) [Nishimura 2009]; 275 s-1 for ferricytochrome b5 (mutant P248L) [Nishimura 2009]; 288 s-1 for ferricytochrome b5 (mutant P248A) [Nishimura 2009]; 301 s-1 for ferricytochrome b5 (mutant enzyme P248A, in 100 mM potassium phosphate buffer (pH 7.0) at 25°C) [Nishimura 2009]; 337 s-1 for ferricyanide [Nishimura 2009]; 337 s-1 for ferricyanide (wild type enzyme, in 100 mM potassium phosphate buffer (pH 7.0) at 25°C) [Nishimura 2009]
kcat in Sus scrofa: 354 s-1 for NADH (mutant P247A, ferricyanide as electron acceptor) [Nishimura 2009]; 354 s-1 for NADH (mutant enzyme P247A, using ferricyanide as cosubstrate, in 100 mM potassium phosphate buffer (pH 7.0) at 25°C) [Nishimura 2009]; 357 s-1 for ferricyanide (mutant P247A) [Nishimura 2009]; 357 s-1 for ferricyanide (mutant enzyme P247A, in 100 mM potassium phosphate buffer (pH 7.0) at 25°C) [Nishimura 2009]; 399 s-1 for ferricyanide (mutant P248A) [Nishimura 2009]; 399 s-1 for ferricyanide (mutant enzyme P248A, in 100 mM potassium phosphate buffer (pH 7.0) at 25°C) [Nishimura 2009]; 441 s-1 for ferricytochrome b5 (mutant P249A) [Nishimura 2009]; 504 s-1 for ferricyanide (mutant P248L) [Nishimura 2009]; 504 s-1 for ferricyanide (mutant enzyme P248L, in 100 mM potassium phosphate buffer (pH 7.0) at 25°C) [Nishimura 2009]; 540 s-1 for NADH (mutant P248L, ferricyanide as electron acceptor) [Nishimura 2009]; 540 s-1 for NADH (mutant enzyme P248L, using ferricyanide as cosubstrate, in 100 mM potassium phosphate buffer (pH 7.0) at 25°C) [Nishimura 2009]; 540 s-1 for ferricytochrome b5 (mutant enzyme P249A, in 100 mM potassium phosphate buffer (pH 7.0) at 25°C) [Nishimura 2009]; 559 s-1 for NADH (mutant P248A, ferricyanide as electron acceptor) [Nishimura 2009]; 559 s-1 for NADH (mutant enzyme P248A, using ferricyanide as cosubstrate, in 100 mM potassium phosphate buffer (pH 7.0) at 25°C) [Nishimura 2009]; 681 s-1 for NADH (mutant P249A, ferricyanide as electron acceptor) [Nishimura 2009]; 681 s-1 for NADH (mutant enzyme P249A, using ferricyanide as cosubstrate, in 100 mM potassium phosphate buffer (pH 7.0) at 25°C) [Nishimura 2009]; 742 s-1 for NADH (ferricyanide as electron acceptor) [Nishimura 2009]; 742 s-1 for NADH (wild type enzyme, using ferricyanide as cosubstrate, in 100 mM potassium phosphate buffer (pH 7.0) at 25°C) [Nishimura 2009]; 838 s-1 for ferricyanide (mutant P249A) [Nishimura 2009]; 838 s-1 for ferricyanide (mutant enzyme P249A, in 100 mM potassium phosphate buffer (pH 7.0) at 25°C) [Nishimura 2009]; 1059 s-1 for NADH (mutant P249L, ferricyanide as electron acceptor) [Nishimura 2009]; 1059 s-1 for NADH (mutant enzyme P249L, using ferricyanide as cosubstrate, in 100 mM potassium phosphate buffer (pH 7.0) at 25°C) [Nishimura 2009]; 1241 s-1 for ferricyanide (mutant P249L) [Nishimura 2009]; 1241 s-1 for ferricyanide (mutant enzyme P249L, in 100 mM potassium phosphate buffer (pH 7.0) at 25°C) [Nishimura 2009]
kcat/KM in Sus scrofa: 880 mM-1 s-1 for NADH (mutant enzyme P247L, using ferricyanide as cosubstrate, in 100 mM potassium phosphate buffer (pH 7.0) at 25°C) [Nishimura 2009]; 20670 mM-1 s-1 for NADH (mutant enzyme P247A, using ferricyanide as cosubstrate, in 100 mM potassium phosphate buffer (pH 7.0) at 25°C) [Nishimura 2009]; 23220 mM-1 s-1 for NADH (mutant enzyme P248A, using ferricyanide as cosubstrate, in 100 mM potassium phosphate buffer (pH 7.0) at 25°C) [Nishimura 2009]; 23260 mM-1 s-1 for NADH (mutant enzyme P249A, using ferricyanide as cosubstrate, in 100 mM potassium phosphate buffer (pH 7.0) at 25°C) [Nishimura 2009]; 25530 mM-1 s-1 for ferricyanide (mutant enzyme P248A, in 100 mM potassium phosphate buffer (pH 7.0) at 25°C) [Nishimura 2009]; 29620 mM-1 s-1 for ferricyanide (mutant enzyme P247L, in 100 mM potassium phosphate buffer (pH 7.0) at 25°C) [Nishimura 2009]; 31670 mM-1 s-1 for ferricyanide (mutant enzyme P249A, in 100 mM potassium phosphate buffer (pH 7.0) at 25°C) [Nishimura 2009]; 32140 mM-1 s-1 for ferricyanide (mutant enzyme P248L, in 100 mM potassium phosphate buffer (pH 7.0) at 25°C) [Nishimura 2009]; 32570 mM-1 s-1 for ferricyanide (mutant enzyme P247A, in 100 mM potassium phosphate buffer (pH 7.0) at 25°C) [Nishimura 2009]; 37500 mM-1 s-1 for ferricyanide (mutant enzyme P249L, in 100 mM potassium phosphate buffer (pH 7.0) at 25°C) [Nishimura 2009]; 40000 mM-1 s-1 for NADH (mutant enzyme P248L, using ferricyanide as cosubstrate, in 100 mM potassium phosphate buffer (pH 7.0) at 25°C) [Nishimura 2009]; 46610 mM-1 s-1 for ferricyanide (wild type enzyme, in 100 mM potassium phosphate buffer (pH 7.0) at 25°C) [Nishimura 2009]; 67640 mM-1 s-1 for NADH (wild type enzyme, using ferricyanide as cosubstrate, in 100 mM potassium phosphate buffer (pH 7.0) at 25°C) [Nishimura 2009]; 68320 mM-1 s-1 for NADH (mutant enzyme P249L, using ferricyanide as cosubstrate, in 100 mM potassium phosphate buffer (pH 7.0) at 25°C) [Nishimura 2009]; 80700 mM-1 s-1 for ferricytochrome b5 (mutant enzyme P247A, in 100 mM potassium phosphate buffer (pH 7.0) at 25°C) [Nishimura 2009]; 87700 mM-1 s-1 for ferricytochrome b5 (mutant enzyme P248A, in 100 mM potassium phosphate buffer (pH 7.0) at 25°C) [Nishimura 2009]; 108600 mM-1 s-1 for ferricytochrome b5 (wild type enzyme, in 100 mM potassium phosphate buffer (pH 7.0) at 25°C) [Nishimura 2009]; 120500 mM-1 s-1 for ferricytochrome b5 (mutant enzyme P249A, in 100 mM potassium phosphate buffer (pH 7.0) at 25°C) [Nishimura 2009]
Specific activity in Sus scrofa: 0.0039 µmol/min/mg (activity in liver microsomes) [Tamura 1990]; 0.0648 µmol/min/mg (activity in liver microsomes in the presence of 2 mM MgCl2) [Tamura 1990]; 0.0888 µmol/min/mg (activity in liver microsomes in the presence of 2 mM CaCl2) [Tamura 1990]; 0.372 µmol/min/mg (in the presence of 0.1% Triton X-100) [Tamura 1990]
Function in Sus scrofa: the NADH-cytochrome b5 reductase is a flavoprotein consisting of NADH and FAD binding domains, that catalyzes electron transfer from the two-electron carrier NADH to the one-electron carrier cytochrome b5 [Yamada 2013]; physiological function (the enzyme catalyzes the electron transfer from NADH to cytochrome b5 and participates in fatty acid synthesis, cholesterol synthesis, and xenobiotic oxidation as a member of the electron transport chain on the endoplasmic reticulum. In erythrocytes, the enzyme also participates in the reduction of methemoglobin) [Yamada 2013]
Localisation in Sus scrofa: endoplasmic reticulum [Miki 1987, Iyanagi 1984, Strittmatter 1963, Nishida 1996]; microsome [Samhan-Arias 2014]
Source tissue in Sus scrofa: liver [Tamura 1990, Miki 1987, Iyanagi 1984, Strittmatter 1963, Kimura 2003, Yamada 2013, Samhan-Arias 2014]; erythrocyte [Yamada 2013]; brain [Samhan-Arias 2014]
Variants in Sus scrofa: H49A (reduced kcat) [Kimura 1999]; H49E (elevated Km value for cytochrome b5, strongly reduced kcat) [Kimura 1999]; H49K (reduced Km value for cytochrome b5) [Kimura 1999]; H49Y (similar to wild-type) [Kimura 1999]; K97A (mutation in flavin-binding motif) [Kimura 2001]; K97R (mutation in flavin-binding motif) [Kimura 2001]; R63A (mutation in flavin-binding motif) [Kimura 2001]; R63K (mutation in flavin-binding motif) [Kimura 2001]; R63Q (mutation in flavin-binding motif) [Kimura 2001]; S99A (mutation in flavin-binding motif) [Kimura 2001]; S99T (mutation in flavin-binding motif) [Kimura 2001]; S99V (mutation in flavin-binding motif) [Kimura 2001]; Y65A (mutation in flavin-binding motif) [Kimura 2001]; Y65F (mutation in flavin-binding motif) [Kimura 2001]; T66A (Km for NADH is not affected, Km for cytochrome b5 is significantly enhanced) [Kimura 2003]; T66S (Km for NADH is not affected) [Kimura 2003]; T66V (turnover is reduced to 10% of the native enzyme, Km for NADH is not affected, Km for cytochrome b5 is significantly enhanced) [Kimura 2003]; P247A (proposed NADH-binding site, soluble domain is analyzed) [Nishimura 2009]; P247A (the mutant shows increased Km and decreased kcat values for NADH and cytochrome b5, as well as increased Km and kcat values for ferricyanide compared to the wild type enzyme) [Nishimura 2009]; P247L (proposed NADH-binding site, soluble domain is analyzed) [Nishimura 2009]; P247L (the mutation significantly decreases kcat with slight increase (about 2fold) in Km for the physiological electron donor NADH. However, Km and kcat values for the electron acceptors (both cytochrome b5 and ferricyanide) are decreased significantly) [Nishimura 2009]; P248A (proposed NADH-binding site, soluble domain is analyzed) [Nishimura 2009]; P248A (the mutant shows increased Km and decreased kcat values for NADH and cytochrome b5, as well as increased Km and kcat values for ferricyanide compared to the wild type enzyme) [Nishimura 2009]; P248L (proposed NADH-binding site, soluble domain is analyzed) [Nishimura 2009]; P248L (the mutant shows increased Km and decreased kcat values for NADH and ferricyanide compared to the wild type enzyme) [Nishimura 2009]; P249A (proposed NADH-binding site, soluble domain is analyzed) [Nishimura 2009]; P249A (the mutation affects the Km (NADH) values to increase slightly by a factor of 3 compared to the wild type enzyme) [Nishimura 2009]; P249L (proposed NADH-binding site, soluble domain is analyzed) [Nishimura 2009]
Variants in Sus scrofa: P249L (the mutant shows increased Km and kcat values for NADH, ferricyanide and cytochrome b5 compared to the wild type enzyme) [Nishimura 2009]
Subunits in Sus scrofa: x * 30000, lysosome-solubilized enzyme, SDS-PAGE [Iyanagi 1984]; x * 35000, detergent-solubilized enzyme, SDS-PAGE [Iyanagi 1984]; x * 33000 (soluble domain), SDS-PAGE [Nishimura 2009]; x * 33000, SDS-PAGE [Samhan-Arias 2014]
Molecular weight in Sus scrofa: 30000 Da (x * 30000, lysosome-solubilized enzyme, SDS-PAGE) [Iyanagi 1984]; 35000 Da (x * 35000, detergent-solubilized enzyme, SDS-PAGE) [Iyanagi 1984]; 30810 Da (calculated from amino acid sequence) [Nishimura 2009]; 31000 Da (SDS-PAGE) [Nishimura 2009]; 33000 Da (x * 33000 (soluble domain), SDS-PAGE) [Nishimura 2009]
Crystal structure in Sus scrofa: vapor diffusion method, 5 mg/ml protein, 12.5% polyethylenglycol 4000, 50 mM potassium phosphate pH 6.0-8.0, 0.1 mM EDTA, preliminary X-ray data [Miki 1987]; X-ray structure, 2.4 A resolution [Nishida 1995]; fully reduced form and the oxidized form of the purified liver enzyme, X-ray diffraction structure determination and analysis at 1.68 A resolution [Yamada 2013]; hanging drop vapor diffusion method, using 9-12% (w/v) PEG 4,000, 100 mM potassium phosphate (pH 7.7) and 5 mM dithiothreitol [Takaba 2017]
Cloning in Sus scrofa: expression of wild-type, H49A, H49E, H49K, H49Y, and DELTAF272 mutant enzymes in Escherichia coli [Kimura 1999]; expression of wild-type, K97A, K97R, S99A, S99T, S99V, R63A, R63Q, R63K, Y65A and Y65F mutant enzymes in Escherichia coli [Kimura 2001]; all mutants expressed in soluble form in Escherichia coli BL21 [Kimura 2003]; expressed in Escherichia coli BL21(DE3) cells [Nishimura 2009]; soluble domain, His-tag [Nishimura 2009]; expressed in Escherichia coli [Takaba 2017]
Purification in Sus scrofa: lysosome- and detergent-solubilization [Iyanagi 1984]; recombinant wild-type, H49A, H49E, H49K, H49Y, and DELTAF272 mutant enzyme [Kimura 1999]; recombinant wild-type, K97A, K97R, S99A, S99T, S99V, R63A, R63Q, R63K, Y65A and Y65F mutant enzymes [Kimura 2001]; recombinant enzymes from Escherichia coli [Kimura 2003]; ammonium sulfate precipitation, DEAE-Sepharose CL-6B column chromatography, 5'-ADP-agarose (or 5'-AMP-agarose) gel column chromatography, and Ni-NTA-agarose column chromatography [Nishimura 2009]; soluble domain [Nishimura 2009]; ammonium sulfate precipitation, DE-52 cellulose column chromatography, hydroxylapatite column chromatography, and NAD+-agarose column chromatography [Samhan-Arias 2014]
Names used in Sus scrofa: B5R [Nishimura 2009, Yamada 2013, Takaba 2017]; NADH-cytochrome b5 reductase [Nishimura 2009, Yamada 2013, Samhan-Arias 2014, Takaba 2017]; NADH-ferricyanide reductase [Nishimura 2009]; NADH-ferricytochrome reductase [Nishimura 2009]; NADH:cytochrome b5 reductase [Nishimura 2009]; cb5r [Samhan-Arias 2014]

References:
[Tamura 1990] Tamura, M.; Yoshida, S.; Tamura, T.; Saitoh, T.; Takeshita, M. Effect of divalent cations on NADH-dependent and NADPH-dependent cytochrome b5 reduction by hepatic microsomes (1990), Arch. Biochem. Biophys., 280, 313-319.
[Miki 1987] Miki, K.; Kaida, S.; Kasai, N.; Iyanagi, T.; Kobayashi, K.; Hayashi, K. Crystallization and preliminary x-ray crystallographic study of NADH-cytochrome b5 reductase from pig liver microsomes (1987), J. Biol. Chem., 262, 11801-11802.
[Iyanagi 1984] Iyanagi, T.; Watanabe, S.; Anan, K.F. One-electron oxidation-reduction properties of hepatic NADH-cytochrome b5 reductase (1984), Biochemistry, 23, 1418-1425.
[Takesue 1970] Takesue, S.; Omura, T. Purification and properties of NADH-cytochrome b5 reductase solubilized by lysosomes from rat liver microsomes (1970), J. Biochem., 67, 267-276.
[Strittmatter 1963] Strittmatter, P. Microsomal cytochrome b5 and cytochrome b5 reductase (1963), The Enzymes, 2nd Ed. (Boyer, P. D. , Lardy, H. , Myrbäck, K. , eds. ), 8, 113-145.
[Oshino 1971] Oshino, N.; Sato, R. Stimulation by phenols of the reoxidation microsomal bound cytochrome b5 and its implication to fatty acid desaturation (1971), J. Biochem., 69, 169-180.
[Yang 1994] Yang, M.X.; Cederbaum, A.I. Fractionation of liver microsomes with polyethylene glycol and purification of NADH-cytochrome b5 oxidoreductase and cytochrome b5 (1994), Arch. Biochem. Biophys., 315, 438-444.
[Nishida 1995] Nishida, H.; Inaka, K.; Yamanaka, M.; Kaida, S.; Kobayashi, K.; Miki, K. Crystal structure of NADH-cytochrome b5 reductase from pig liver at 2.4 A resolution (1995), Biochemistry, 34, 2763-2767.
[Kim 1995] Kim, C.; Crane, F.L.; Becker, G.W.; Morre, D.J. Purification of NADH-cytochrome b5 reductase from rat liver plasma membranes (1995), Protoplasma, 184, 111-117.
[Barber 1996] Barber, M.J.; Quinn, G.B. High-level expression in Escherichia coli of the soluble, catalytic domain of rat hepatic cytochrome b5 reductase (1996), Protein Expr. Purif., 8, 41-47.
[Nishida 1996] Nishida, H.; Miki, K. Electrostatic properties deduced from refined structures of NADH-cytochrome b5 reductase and the other flavin-dependent reductases: pyridine nucleotide-binding and interaction with an electron-transfer partner (1996), Proteins Struct. Funct. Genet., 26, 32-41.
[Kimura 1999] Kimura, S.; Emi, Y.; Ikushiro, S.; Iyanagi, T. Systematic mutations of highly conserved His49 and carboxyl-terminal of recombinant porcine liver NADH-cytochrome b5 reductase solubilized domain (1999), Biochim. Biophys. Acta, 1430, 290-301.
[Bewley 2001] Bewley, M.C.; Marohnic, C.C.; Barber, M.J. The structure and biochemistry of NADH-dependent cytochrome b5 reductase are now consistent (2001), Biochemistry, 40, 13574-13582.
[Kimura 2001] Kimura, S.; Nishida, H.; Iyanagi, T. Effects of flavin-binding motif amino acid mutations in the NADH-cytochrome b5 reductase catalytic domain on protein stability and catalysis (2001), J. Biochem., 130, 481-490.
[Davis 2002] Davis, C.A.; Dhawan, I.K.; Johnson, M.K.; Barber, M.J. Heterologous expression of an endogenous rat cytochrome b5/cytochrome b5 reductase fusion protein: Identification of histidines 62 and 85 as the heme axial ligands (2002), Arch. Biochem. Biophys., 400, 63-75.
[Davis 2004] Davis, C.A.; Crowley, L.J.; Barber, M.J. Cytochrome b5 reductase: the roles of the recessive congenital methemoglobinemia mutants P144L, L148P, and R159* (2004), Arch. Biochem. Biophys., 431, 233-244.
[Marohnic 2003] Marohnic, C.C.; Bewley, M.C.; Barber, M.J. Engineering and characterization of a NADPH-utilizing cytochrome b5 reductase (2003), Biochemistry, 42, 11170-11182.
[Bewley 2003] Bewley, M.C.; Davis, C.A.; Marohnic, C.C.; Taormina, D.; Barber, M.J. The structure of the S127P mutant of cytochrome b5 reductase that causes methemoglobinemia shows the AMP moiety of the flavin occupying the substrate binding site (2003), Biochemistry, 42, 13145-13151.
[Kimura 2003] Kimura, S.; Kawamura, M.; Iyanagi, T. Role of Thr(66) in porcine NADH-cytochrome b5 reductase in catalysis and control of the rate-limiting step in electron transfer (2003), J. Biol. Chem., 278, 3580-3589.
[Tonegawa 2005] Tonegawa, Y.; Umeda, N.; Hayakawa, T.; Ishibashi, T. Evaluation of data in terms of two-dimensional random walk model: interaction between NADH-cytochrome b5 reductase and cytochrome b5 (2005), Biomed. Res., 26, 207-212.
[Percy 2008a] Percy, M.J.; Lappin, T.R. Recessive congenital methaemoglobinaemia: cytochrome b(5) reductase deficiency (2008), Br. J. Haematol., 141, 298-308.
[Asada 2008] Asada, T.; Nagase, S.; Nishimoto, K.; Koseki, S. Molecular dynamics simulation study on stabilities and reactivities of NADH cytochrome B5 reductase (2008), J. Phys. Chem. B, 112, 5718-5727.
[Yantsevich 2008] Yantsevich, A.V.; Gilep, A.A.; Usanov, S.A. Mechanism of electron transfer in fusion protein cytochrome b5-NADH-cytochrome b5 reductase (2008), Biochemistry (Moscow), 73, 1096-1107.
[Nishimura 2009] Nishimura, Y.; Shibuya, M.; Muraki, A.; Takeuchi, F.; Park, S.; Tsubaki, M. Structural and mechanistic roles of three consecutive Pro residues of porcine NADH-cytochrome b5 reductase for the binding of beta-NADH (2009), J. Biosci. Bioeng., 108, 286-292.
[Samhan-Arias 2009] Samhan-Arias, A.K.; Garcia-Bereguiain, M.A.; Martin-Romero, F.J.; Gutierrez-Merino, C. Clustering of plasma membrane-bound cytochrome b5 reductase within lipid raft microdomains of the neuronal plasma membrane (2009), Mol. Cell. Neurosci., 40, 14-26.
[Marques-da-Silva 2010] Marques-da-Silva, D.; Samhan-Arias, A.K.; Tiago, T.; Gutierrez-Merino, C. L-type calcium channels and cytochrome b5 reductase are components of protein complexes tightly associated with lipid rafts microdomains of the neuronal plasma membrane (2010), J. Proteomics, 73, 1502-1510.
[Siddique 2009] Siddique, Y.; Ara, G.; Gupta, J.; Beg, T.; Afzal, M. Estimation of cytochrome b5 reductase activity in red blood cells of Rattus norvegicus after the treatment of trichloroacetic acid (2009), Pharmacologyonline, 3, 986-990.
[Yamada 2013] Yamada, M.; Tamada, T.; Takeda, K.; Matsumoto, F.; Ohno, H.; Kosugi, M.; Takaba, K.; Shoyama, Y.; Kimura, S.; Kuroki, R.; Miki, K. Elucidations of the catalytic cycle of NADH-cytochrome b5 reductase by X-ray crystallography: new insights into regulation of efficient electron transfer (2013), J. Mol. Biol., 425, 4295-4306.
[Stiborova 2016] Stiborova, M.; Indra, R.; Moserova, M.; Frei, E.; Schmeiser, H.H.; Kopka, K.; Philips, D.H.; Arlt, V.M. NADH cytochrome b5 reductase and cytochrome b5 can act as sole electron donors to human cytochrome P450 1A1-mediated oxidation and DNA adduct formation by benzo[a]pyrene (2016), Chem. Res. Toxicol., 29, 1325-1334 .
[Rahaman 2017] Rahaman, M.M.; Nguyen, A.T.; Miller, M.P.; Hahn, S.A.; Sparacino-Watkins, C.; Jobbagy, S.; Carew, N.T.; Cantu-Medellin, N.; Wood, K.C.; Baty, C.J.; Schopfer, F.J.; Kelley, E.E.; Gladwin, M.T.; Martin, E.; Straub, A.C. Cytochrome b5 reductase 3 modulates soluble guanylate cyclase redox state and cGMP signaling (2017), Circ. Res., 121, 137-148 .
[Samhan-Arias 2014] Samhan-Arias, A.K.; Gutierrez-Merino, C. Purified NADH-cytochrome b5 reductase is a novel superoxide anion source inhibited by apocynin sensitivity to nitric oxide and peroxynitrite (2014), Free Radic. Biol. Med., 73, 174-189 .
[Nikiforova 2014] Nikiforova, A.B.; Saris, N.E.; Kruglov, A.G. External mitochondrial NADH-dependent reductase of redox cyclers VDAC1 or Cyb5R3? (2014), Free Radic. Biol. Med., 74, 74-84 .
[Kollipara 2016] Kollipara, S.; Tatireddy, S.; Pathirathne, T.; Rathnayake, L.K.; Northrup, S.H. Contribution of electrostatics to the kinetics of electron transfer from NADH-cytochrome b5 reductase to Fe(III)-cytochrome b5 (2016), J. Phys. Chem. B, 120, 8193-8207 .
[Takaba 2017] Takaba, K.; Takeda, K.; Kosugi, M.; Tamada, T.; Miki, K. Distribution of valence electrons of the flavin cofactor in NADH-cytochrome b5 reductase (2017), Sci. Rep., 7, 43162 .